Organism: Carboxydothermus hydrogenoformans (strain ATCC BAA-161 / DSM 6008 / Z-2901)

Member: Glycerol-3-phosphate dehydrogenase [NAD(P)+], gene gpsA (CHY_1917), UniProt Q3AAU8, EC 1.1.1.94
  dihydroxyacetone phosphate + NADH + H(+) => sn-glycerol 3-phosphate + NAD(+) [RHEA:11092]
  dihydroxyacetone phosphate + NADPH + H(+) => sn-glycerol 3-phosphate + NADP(+) [RHEA:11096]
  Location: Cytoplasm
  Function: Catalyzes the reduction of the glycolytic intermediate dihydroxyacetone phosphate (DHAP) to sn-glycerol 3-phosphate (G3P), the key precursor for phospholipid synthesis.
  Evidence for the pathway: by sequence model

Pathway: glycerophospholipid metabolism (membrane lipid metabolism) in Carboxydothermus hydrogenoformans (strain ATCC BAA-161 / DSM 6008 / Z-2901).
